MNXR138626: Molybdenum cofactor synthase

Reaction: Mo-molybdopterin (MNXM1104368) + AMP (MNXM728294) + Cu(2+) (MNXM731166) + H2O (WATER) = adenylyl-molybdopterin (MNXM1369016) + molybdate (MNXM726092)
Not balanced or not checked.

The same reaction in each source database:
- BiGG MOCOS (Molybdenum cofactor synthase): AMP C10H12N5O7P + Copper + H2O H2O + Molybdenum cofactor = 2 H+ + Molybdate + Adenylated molybdopterin
